Relations of Homo sapiens LMNB1-DT in Comparative Toxicogenomics Database, through Pathway Commons
Gene-to-gene relations here were derived automatically, often by joining two papers through a shared chemical. They need not mean that one gene acts on the other.

LMNB1-DT controls expression of LMNB1 [PMID 33656867].
LMNB1-DT is affected by Aflatoxin B2 alpha [PMID 30157460]; aflatoxin B1 [PMID 30157460]; benzo[a]pyrene [PMID 30157460]; ozone [PMID 33656867].